Reaction: 4 ATP + Citrate + N6-Acetyl-N6-hydroxy-L-lysine <-> 4 ADP + 4 Phosphate + Aerobactin (SABIO-RK)